(25R)-26-carboxycholesterol (cpd35440) in ModelSEED biochemistry

formula C27H43O3, charge -1, mass 415.635; SMILES C[C@H](CCC[C@@H](C)[C@H]1CC[C@H]2[C@@H]3CC=C4C[C@@H](O)CC[C@]4(C)[C@H]3CC[C@]12C)C(=O)[O-]; InChIKey WVXOMPRLWLXFAP-KQOPCUSDSA-M

Synonyms: (25R)-3beta-hydroxy-5-cholestenoate; (25R)-3beta-hydroxycholest-5-en-26-oate; (3beta,25R)-3-hydroxycholest-5-en-26-oate

MetaCyc CPD-19074; ChEBI 86098

Formed in:
- 3 O2 + 5 H+ + Cholesterol + 6 Reduced-ferredoxins <=> 4 H2O + 6 Oxidized-ferredoxins + (25R)-26-carboxycholesterol (rxn43366)
- O2 + H+ + 2 Reduced-ferredoxins + (25R)-26-oxocholesterol <=> H2O + 2 Oxidized-ferredoxins + (25R)-26-carboxycholesterol (rxn45645)
- O2 + H+ + 2 Reduced adrenodoxin + (25R)-26-oxocholesterol <=> H2O + 2 Oxidized adrenodoxin + (25R)-26-carboxycholesterol (rxn52047)